Caption: Ergosterol synthesis pathway and known inhibitors of the pathway enzymes.
Paper: Silicon Incorporated Morpholine Antifungals: Design, Synthesis, and Biological Evaluation. Gorakhnath R. Jachak, et al. ACS Med Chem Lett. 2015 Nov 12;6(11):1111-1116. PMC4645241, F1
Pathway figure: Ergosterol synthesis pathway and known inhibitors of the pathway enzymes
